# Ethanolamine oleate (USAN)
KEGG drug D02276
Also called: Monoethanolamine oleate (JAN); Ethamolin (TN); Oldamin (TN)

## Properties
- Formula: C18H34O2. C2H7NO
- Exact mass: 343.3086
- Mol weight: 343.54

## Efficacy
- Antivaricose, Hemostatic, Sclerosing agent

## Interactions
- Drug interaction

## Class
- Blood modifier agent
- DG02016  Hemostatics

## Classification
- Anatomical Therapeutic Chemical (ATC) classification > C CARDIOVASCULAR SYSTEM > C05 VASOPROTECTIVES > C05B ANTIVARICOSE THERAPY > C05BB Sclerosing agents for local injection > C05BB01 Monoethanolamine oleate
- Therapeutic category of drugs in Japan > 3  Agents affecting metabolism > 33  Blood and body fluid agents > 332  Hemostatics > 3329  Others
- Drug groups > Blood modifier agent > DG02016  Hemostatics

## Comment
- Equal mole compound of Monoethanolamine and Oleic acid
- Therapeutic category: 3329
- ATC code: C05BB01
- Product: D02276<JP/US>

## Cross-references
- CAS: 2272-11-9
- PubChem: 7849335
- ChEBI: 178699
- LigandBox: D02276
- J-GLOBAL: J422.684D
